MET31 regulon
Saccharomyces cerevisiae S288C, Gene Ontology annotations (SGD)

Regulator gene: S000005959, Met31p

Targets (1):
- MET4 (S000005047), Met4p: target of DNA-binding transcription factor activity, RNA polymerase II-specific, physical interaction, PMID 9799240
